# The Pseudopleuronectes americanus (flounder) Pleurocidin (Pleurocidin) Family (TC 1.C.62)

Transporter Classification Database family. Class 1: Channels/Pores; subclass 1.C: Pore-Forming Toxins (Proteins and Peptides). Superfamily: Cecropin Superfamily. 4 transport systems.

1.C.62.1.1  PleurocidinFishPleurocidin precursor of Pseudopleuronectes americanus
  Substrates: molecule
  Protein: ple2 (Q90ZY0) - Pleurocidin - Pseudopleuronectes americanus (Winter flounder) (Pleuronectes americanus) - 1 TMS - Secreted
  PMIDs: 11113283, 12950255, 9115266
  Pfam: PF08107

1.C.62.1.2  Animicrobial peptide, Piscidin 1, of 68 aas. Forms pore, but preferentially forms disrupting surface structures (Perrin et al. 2016).
  Example: Piscidin 1 of Oreochromis niloticus (Nile tilapia) (Tilapia nilotica)
  Substrates: molecule
  Protein: L0CML7 - Piscidin-1 - Oreochromis niloticus (Nile tilapia)

1.C.62.1.3  Piscidin 2 of 77 aas
  Example: Picidin 2 of Oreochromis niloticus (Nile tilapia) (Tilapia nilotica)
  Substrates: molecule
  Protein: L0CKQ8 - Piscidin-2 - Oreochromis niloticus (Nile tilapia) - 2 TMS

1.C.62.1.4  Piscidin 3 of 76 aas, TP3.
  Example: Piscidin 3, TP3 of Oreochromis niloticus (Nile tilapia) (Tilapia nilotica)
  Substrates: molecule
  Protein: L0CMD2 - Piscidin-3 - Oreochromis niloticus (Nile tilapia) - 1 TMS